Kinetic measurements of one enzymatic reaction (part 2 of 2)
Homo sapiens: triose-phosphate isomerase (EC 5.3.1.1), TPI1 (P60174). Source: Triosephosphate isomerase from human erythrocytes (PMID 1128275).
  D-Glyceraldehyde 3-phosphate => Glycerone phosphate; tissue erythrocyte; rate law Michaelis-Menten; pH 7.6, 30 °C; concentration(D-Glyceraldehyde 3-phosphate) 0.0015 M, Km(D-Glyceraldehyde 3-phosphate) 0.00034 M
  D-Glyceraldehyde 3-phosphate => Glycerone phosphate; tissue erythrocyte; rate law Michaelis-Menten; pH 7.6, 30 °C; Km(D-Glyceraldehyde 3-phosphate) 0.00043 M, concentration(D-Glyceraldehyde 3-phosphate) 0.0015 M
  D-Glyceraldehyde 3-phosphate => Glycerone phosphate; tissue erythrocyte; rate law Michaelis-Menten; pH 7.6, 30 °C; concentration(D-Glyceraldehyde 3-phosphate) 0.0015 M, Km(D-Glyceraldehyde 3-phosphate) 0.00055 M
  Glycerone phosphate => D-Glyceraldehyde 3-phosphate; tissue erythrocyte; rate law Michaelis-Menten; pH 7.6, 30 °C; Km(Glycerone phosphate) 0.0015 M, concentration(Glycerone phosphate) 0.005 M
  Glycerone phosphate => D-Glyceraldehyde 3-phosphate; tissue erythrocyte; rate law Michaelis-Menten; pH 7.6, 30 °C; concentration(Glycerone phosphate) 0.005 M, Km(Glycerone phosphate) 0.00082 M
  Glycerone phosphate => D-Glyceraldehyde 3-phosphate; tissue erythrocyte; rate law Michaelis-Menten; pH 7.6, 30 °C; Km(Glycerone phosphate) 0.00069 M, concentration(Glycerone phosphate) 0.005 M
  D-Glyceraldehyde 3-phosphate => Glycerone phosphate; tissue erythrocyte; inhibited by 2-Phosphoglycolate; rate law Competitive inhibition; pH 7.6, 30 °C; Ki(2-Phosphoglycolate) 9.6e-07 M, concentration(D-Glyceraldehyde 3-phosphate) 0.0015 M
  D-Glyceraldehyde 3-phosphate => Glycerone phosphate; tissue erythrocyte; inhibited by Arsenate; rate law Competitive inhibition; pH 7.6, 30 °C; concentration(D-Glyceraldehyde 3-phosphate) 0.0015 M, Ki(Arsenate) 0.00815 M
  D-Glyceraldehyde 3-phosphate => Glycerone phosphate; tissue erythrocyte; inhibited by sn-Glycerol 3-phosphate; rate law Competitive inhibition; pH 7.6, 30 °C; concentration(D-Glyceraldehyde 3-phosphate) 0.0015 M, Ki(sn-Glycerol 3-phosphate) 0.00042 M
  D-Glyceraldehyde 3-phosphate => Glycerone phosphate; tissue erythrocyte; inhibited by ATP; rate law Competitive inhibition; pH 7.6, 30 °C; Ki(ATP) 0.016 M, concentration(D-Glyceraldehyde 3-phosphate) 0.0015 M
Homo sapiens: triose-phosphate isomerase (EC 5.3.1.1), TPI1 (P60174). Source: Triosephosphate isomerase from human and horse liver (PMID 1168838).
  D-Glyceraldehyde 3-phosphate => Glycerone phosphate; tissue liver; pH 7.9; Vmax 0.03837 ± 0.001983 katal g^-1, concentration(D-Glyceraldehyde 3-phosphate) 0.0147 M, Km(D-Glyceraldehyde 3-phosphate) 0.0004 ± 3e-05 M
  Glycerone phosphate => D-Glyceraldehyde 3-phosphate; tissue liver; pH 7.9; Keq 20.9 ± 3.1, Vmax 0.002717 ± 8.334e-05 katal g^-1, Km(Glycerone phosphate) 0.00059 ± 1e-05 M
Homo sapiens: triose-phosphate isomerase (EC 5.3.1.1), TPI1 (P60174). Source: Distinct behavior of mutant triosephosphate isomerase in hemolysate and in isolated form: molecular basis of enzyme deficiency (PMID 11698297).
  D-Glyceraldehyde 3-phosphate => Glycerone phosphate; tissue erythrocyte; kcat/Km(D-Glyceraldehyde 3-phosphate) 3.1e+05 M^-1 s^-1, specific enz. activity 0.1333 katal g^-1
Homo sapiens: triose-phosphate isomerase (EC 5.3.1.1), TPI1 (P60174). Source: The isolation and characterization of the multiple forms of human skeletal muscle triosephosphate isomerase (PMID 6994815).
  D-Glyceraldehyde 3-phosphate => Glycerone phosphate; tissue skeletal muscle; pH 7.5, 25 °C; Vmax 0.1533 katal g^-1, Km(D-Glyceraldehyde 3-phosphate) 1.36e-05 M
  D-Glyceraldehyde 3-phosphate => Glycerone phosphate; tissue skeletal muscle; pH 7.5, 25 °C; Km(D-Glyceraldehyde 3-phosphate) 1.31e-05 M, Vmax 0.14 katal g^-1
  D-Glyceraldehyde 3-phosphate => Glycerone phosphate; tissue skeletal muscle; pH 7.5, 25 °C; Km(D-Glyceraldehyde 3-phosphate) 1.3e-05 M, Vmax 0.1283 katal g^-1
  D-Glyceraldehyde 3-phosphate => Glycerone phosphate; tissue skeletal muscle; pH 7.5, 25 °C; Km(D-Glyceraldehyde 3-phosphate) 1.33e-05 M, Vmax 0.1383 katal g^-1
  Glycerone phosphate => D-Glyceraldehyde 3-phosphate; tissue skeletal muscle; pH 7.5, 25 °C; Km(Glycerone phosphate) 0.00017 M
  Glycerone phosphate => D-Glyceraldehyde 3-phosphate; tissue skeletal muscle; pH 7.5, 25 °C; Km(Glycerone phosphate) 0.000185 M
  Glycerone phosphate => D-Glyceraldehyde 3-phosphate; tissue skeletal muscle; pH 7.5, 25 °C; Km(Glycerone phosphate) 0.00018 M
Mus musculus: triose-phosphate isomerase (EC 5.3.1.1), Tpi1 (P17751). Source: Increased glucose metabolism and ATP level in brain tissue of Huntington's disease transgenic mice (PMID 18721135).
  D-Glyceraldehyde 3-phosphate => Glycerone phosphate; tissue brain; Vmax 0.00023 ± 2.333e-05 mol s^-1 g^-1
  D-Glyceraldehyde 3-phosphate => Glycerone phosphate; tissue brain; Vmax 0.00022 ± 1.833e-05 mol s^-1 g^-1
  D-Glyceraldehyde 3-phosphate => Glycerone phosphate; tissue brain; Vmax 0.000185 ± 1.817e-05 mol s^-1 g^-1
  D-Glyceraldehyde 3-phosphate => Glycerone phosphate; tissue brain; Vmax 0.0001832 ± 1.833e-05 mol s^-1 g^-1
Nostoc punctiforme: triose-phosphate isomerase (EC 5.3.1.1), tpiA (B2JA20). Source: Reversibility and two state behaviour in the thermal unfolding of oligomeric TIM barrel proteins (PMID 26206330).
  D-Glyceraldehyde 3-phosphate => Glycerone phosphate; rate law Michaelis-Menten; recombinant; pH 8, 25 °C; Km(D-Glyceraldehyde 3-phosphate) 0.00051 ± 4e-05 M, concentration(D-Glyceraldehyde 3-phosphate) 0.0001 to 0.003 M, kcat 1736 ± 42 s^-1, kcat/Km(D-Glyceraldehyde 3-phosphate) 8.63e+07 ± 2.9e+06 M^-1 s^-1, concentration(unknown compound) 2.7e-10 M
Oryctolagus cuniculus: triose-phosphate isomerase (EC 5.3.1.1).
  D-Glyceraldehyde 3-phosphate => Glycerone phosphate; rate law Michaelis-Menten; pH 7.5, 25 °C; kcat 8667 s^-1, Km(D-Glyceraldehyde 3-phosphate) 0.00032 ± 2e-05 M, Keq 18.9, concentration(D-Glyceraldehyde 3-phosphate) 0 to 0.0016 M
  D-Glyceraldehyde 3-phosphate => Glycerone phosphate; rate law Michaelis-Menten; pH 7.5, 25 °C; Km(D-Glyceraldehyde 3-phosphate) 0.00032 ± 1e-05 M, kcat 8500 s^-1, Keq 18.9, concentration(D-Glyceraldehyde 3-phosphate) 0 to 0.0016 M
  D-Glyceraldehyde 3-phosphate => Glycerone phosphate; rate law Competitive inhibition; pH 7.5, 25 °C; concentration(Phosphoenolpyruvate) 0 to 0.03 M, kcat 8667 s^-1, Keq 18.9, Km(D-Glyceraldehyde 3-phosphate) 0.00032 ± 2e-05 M, Ki(Phosphoenolpyruvate) 0.0025 M, concentration(D-Glyceraldehyde 3-phosphate) 0 to 0.0016 M
  D-Glyceraldehyde 3-phosphate => Glycerone phosphate; rate law Competitive inhibition; pH 7.5, 25 °C; kcat 8500 s^-1, concentration(Phosphoenolpyruvate) 0 to 0.03 M, Km(D-Glyceraldehyde 3-phosphate) 0.00032 ± 1e-05 M, concentration(D-Glyceraldehyde 3-phosphate) 0 to 0.0016 M, Keq 18.9, Ki(Phosphoenolpyruvate) 0.003 M
  Glycerone phosphate => D-Glyceraldehyde 3-phosphate; rate law Competitive inhibition; pH 7.5, 25 °C; Ki(Arsenate) 0.0062 ± 0.0001 M, concentration(Arsenate) 0 to 0.03 M, concentration(Glycerone phosphate) 0 to 0.006 M, kcat 866.7 s^-1, Km(Glycerone phosphate) 0.00062 ± 1e-05 M
  D-Glyceraldehyde 3-phosphate => Glycerone phosphate; rate law Reversible Michaelis-Menten; pH 7, 38 °C; concentration(D-Glyceraldehyde 3-phosphate) 0.00038 to 0.0013 M, Km(D-Glyceraldehyde 3-phosphate) 0.00046 M, kcat 8333 s^-1, Keq 22 ± 0.246, Km(Glycerone phosphate) 0.00087 M, concentration(Glycerone phosphate) 0.00038 to 0.0013 M
Oryctolagus cuniculus: triose-phosphate isomerase (EC 5.3.1.1), TPI1 (P00939). Source: The isolation and crystallization of yeast and rabbit liver triose phosphate isomerase and a comparative characterization with the rabbit muscle enzyme (PMID 5506172).
  Glycerone phosphate => D-Glyceraldehyde 3-phosphate; tissue liver; rate law Michaelis-Menten; pH 7.5, 25 °C; concentration(Glycerone phosphate) 0 to 0.006 M, kcat 866.7 s^-1, Km(Glycerone phosphate) 0.0006 ± 2e-05 M
  Glycerone phosphate => D-Glyceraldehyde 3-phosphate; tissue muscle; rate law Michaelis-Menten; pH 7.5, 25 °C; kcat 866.7 s^-1, concentration(Glycerone phosphate) 0 to 0.006 M, Km(Glycerone phosphate) 0.00062 ± 1e-05 M
  Glycerone phosphate => D-Glyceraldehyde 3-phosphate; tissue liver; inhibited by Arsenate; rate law Competitive inhibition; pH 7.5, 25 °C; Ki(Arsenate) 0.0063 ± 0.0001 M, Km(Glycerone phosphate) 0.0006 ± 2e-05 M, kcat 866.7 s^-1, concentration(Arsenate) 0 to 0.03 M, concentration(Glycerone phosphate) 0 to 0.006 M
Oryza sativa: triose-phosphate isomerase (EC 5.3.1.1), TPI (P48494). Source: Characterization of stress and methylglyoxal inducible triose phosphate isomerase (OscTPI) from rice (PMID 22902706).
  D-Glyceraldehyde 3-phosphate => Glycerone phosphate; rate law Michaelis-Menten; recombinant; pH 7.4, 25 °C; concentration(D-Glyceraldehyde 3-phosphate) 5e-05 to 0.001 M, Vmax 0.002312 ± 0.0002667 mol s^-1 g^-1, Km(D-Glyceraldehyde 3-phosphate) 1.281e-07 ± 2.5e-08 M, concentration(unknown compound) 0.0006 mg/ml
Plasmodium falciparum: triose-phosphate isomerase (EC 5.3.1.1), TPI (Q07412). Source: Construction and validation of a detailed kinetic model of glycolysis in Plasmodium falciparum (PMID 25693925).
  Glycerone phosphate => D-Glyceraldehyde 3-phosphate; rate law Reversible Michaelis-Menten with competitive inhibitor; Kd(Glycerone phosphate) 0.001954 M, Ki(Phosphoenolpyruvate) 1.59e-05 M, Keq 0.04545, Vmax 0.0251 M s^-1, Kd(D-Glyceraldehyde 3-phosphate) 0.000337 M
Rattus norvegicus: triose-phosphate isomerase (EC 5.3.1.1).
  D-Glyceraldehyde 3-phosphate => Glycerone phosphate; rate law Reversible Michaelis-Menten; pH 7, 38 °C; concentration(unknown compound) 1e-06 M, Vmax 8.333e-06 mol s^-1 g^-1, Km(D-Glyceraldehyde 3-phosphate) 0.00046 M, Keq 22 ± 0.246, kcat 8333 s^-1, Km(Glycerone phosphate) 0.00087 M, concentration(Glycerone phosphate) 2.7e-05 ± 3e-06 M, concentration(D-Glyceraldehyde 3-phosphate) 2.9e-06 ± 2e-07 M
  D-Glyceraldehyde 3-phosphate => Glycerone phosphate; rate law Reversible Michaelis-Menten; pH 7, 38 °C; Keq 22 ± 0.246, Vmax 3.05e-05 mol s^-1 g^-1, concentration(unknown compound) 4e-06 M, concentration(Glycerone phosphate) 2.8e-05 ± 4.1e-05 M, concentration(D-Glyceraldehyde 3-phosphate) 2.3e-06 ± 2.6e-07 M, Km(D-Glyceraldehyde 3-phosphate) 0.00046 M, Km(Glycerone phosphate) 0.00087 M
  D-Glyceraldehyde 3-phosphate => Glycerone phosphate; rate law Competitive inhibition; pH 7, 38 °C; concentration(Phosphate) 0.006 M, Ki(Phosphate) 0.006 M
Rattus norvegicus: triose-phosphate isomerase (EC 5.3.1.1). Source: Permeabilization of animal cells for kinetic studies of intracellular enzymes: In situ behavior of the glycolytic enzymes of erythrocytes (PMID 6450416).
  D-Glyceraldehyde 3-phosphate => Glycerone phosphate; tissue erythrocyte; pH 7.4, 37 °C; concentration(D-Glyceraldehyde 3-phosphate) 0.003 M, Km(D-Glyceraldehyde 3-phosphate) 0.0004 M, Vmax 1.333e-06 katal g^-1
  D-Glyceraldehyde 3-phosphate => Glycerone phosphate; tissue erythrocyte; pH 7.4, 37 °C; concentration(D-Glyceraldehyde 3-phosphate) 0.003 M, Vmax 3.333e-06 katal g^-1, Km(D-Glyceraldehyde 3-phosphate) 0.0004 M
Rattus norvegicus: triose-phosphate isomerase (EC 5.3.1.1), Tpi1 (P48500). Source: Control of glucose utilization in working perfused rat heart (PMID 7929251).
  Glycerone phosphate => D-Glyceraldehyde 3-phosphate; tissue heart; rate law Michaelis-Menten; pH 7.2, 38 °C; Km(Glycerone phosphate) 0.00153 M, Vmax 0.005933 ± 0.0005417 M s^-1
Saccharomyces cerevisiae: triose-phosphate isomerase (EC 5.3.1.1).
  D-Glyceraldehyde 3-phosphate => Glycerone phosphate; rate law Michaelis-Menten; pH 7.5, 25 °C; Km(D-Glyceraldehyde 3-phosphate) 0.00127 ± 6e-05 M, kcat 1.667e+04 s^-1, concentration(D-Glyceraldehyde 3-phosphate) 0 to 0.0016 M, Keq 19
  Glycerone phosphate => D-Glyceraldehyde 3-phosphate; rate law Competitive inhibition; pH 7.5, 25 °C; Ki(Arsenate) 0.012 ± 0.0019 M, kcat 816.7 s^-1, concentration(Glycerone phosphate) 0 to 0.006 M, concentration(Arsenate) 0 to 0.03 M, Km(Glycerone phosphate) 0.00123 ± 0.00016 M
  D-Glyceraldehyde 3-phosphate => Glycerone phosphate; rate law Michaelis-Menten; pH 7.5, 25 °C; Km(D-Glyceraldehyde 3-phosphate) 0.00238 ± 0.00045 M, kcat 6680 s^-1, Vmax 0.2448 ± 0.03167 mol s^-1 g^-1
Saccharomyces cerevisiae: triose-phosphate isomerase (EC 5.3.1.1). Source: Schemes of flux control in a model of Saccharomyces cerevisiae glycolysis (PMID 12180966).
  Glycerone phosphate => D-Glyceraldehyde 3-phosphate; unknown 4.5e+05, concentration(Glycerone phosphate) 0.001004 M, unknown 1e+07, concentration(D-Glyceraldehyde 3-phosphate) 4.518e-05 M
Saccharomyces cerevisiae: triose-phosphate isomerase (EC 5.3.1.1), TPI1 (P00942).
  Glycerone phosphate => D-Glyceraldehyde 3-phosphate; rate law Michaelis-Menten; recombinant; pH 6.5, 30 °C; concentration(Glycerone phosphate) 0 to 0.08 M, Km(Glycerone phosphate) 0.006454 ± 0.0003238 M, kcat 564.4 ± 8.198 s^-1, concentration(unknown compound) 1.5e-09 M
Saccharomyces cerevisiae: triose-phosphate isomerase (EC 5.3.1.1), TPI1 (P00942).
  Glycerone phosphate => D-Glyceraldehyde 3-phosphate; Km(Glycerone phosphate) 0.006454 M, kcat 564.4 s^-1, Ki(D-Glyceraldehyde 3-phosphate) 0.0351 M, concentration(unknown compound) 0.0002944 M, concentration(Glycerone phosphate) 0.001161 M, Keq 0.045, concentration(D-Glyceraldehyde 3-phosphate) 0.0003159 M, Km(D-Glyceraldehyde 3-phosphate) 0.00525 M
Saccharomyces cerevisiae: triose-phosphate isomerase (EC 5.3.1.1), TPI1 (P00942). Source: Measuring enzyme activities under standardized in vivo-like conditions for systems biology (PMID 20067525).
  D-Glyceraldehyde 3-phosphate => Glycerone phosphate; Vmax 0.001617 ± 8.333e-05 mol s^-1 g^-1, concentration(D-Glyceraldehyde 3-phosphate) 0.0058 M
  D-Glyceraldehyde 3-phosphate => Glycerone phosphate; Vmax 0.0004333 mol s^-1 g^-1, concentration(D-Glyceraldehyde 3-phosphate) 0.0058 M
Saccharomyces cerevisiae: triose-phosphate isomerase (EC 5.3.1.1), TPI1 (P00942). Source: A model of yeast glycolysis based on a consistent kinetic characterisation of all its enzymes (PMID 23831062).
  D-Glyceraldehyde 3-phosphate => Glycerone phosphate; rate law Allosteric feedback inhibition; recombinant; pH 6.5, 30 °C; concentration(D-Glyceraldehyde 3-phosphate) 0 to 0.049 M, Km(D-Glyceraldehyde 3-phosphate) 0.00525 ± 0.00063 M, Ki(D-Glyceraldehyde 3-phosphate) 0.0351 ± 0.00109 M
  Glycerone phosphate => D-Glyceraldehyde 3-phosphate; rate law Michaelis-Menten; recombinant; pH 6.5, 30 °C; kcat 564 ± 8.46 s^-1, concentration(Glycerone phosphate) 0 to 0.02 M, Km(Glycerone phosphate) 0.00645 ± 0.000323 M
Saccharomyces cerevisiae: triose-phosphate isomerase (EC 5.3.1.1), TPI1 (P00942). Source: A new regulatory principle for in vivo biochemistry: pleiotropic low affinity regulation by the adenine nucleotides--illustrated for the glycolytic enzymes of Saccharomyces cerevisiae (PMID 23856461).
  D-Glyceraldehyde 3-phosphate => Glycerone phosphate; rate law Michaelis-Menten; pH 6.8, 30 °C; concentration(D-Glyceraldehyde 3-phosphate) 0 to 0.024 M, Km(D-Glyceraldehyde 3-phosphate) 0.0042 ± 0.00068 M, Vmax 0.001067 ± 0.0001067 mol s^-1 g^-1
  D-Glyceraldehyde 3-phosphate => Glycerone phosphate; activated by Mg2+; inhibited by ATP; rate law Mixed inhibition; pH 6.8, 30 °C; Ki(ATP) 0.0084 ± 0.0017 M, Ki(ATP) 0.012 ± 0.0018 M, concentration(D-Glyceraldehyde 3-phosphate) 0 to 0.024 M, concentration(Mg2+) 0.0001 to 0.01 M, concentration(ATP) 0.0001 to 0.01 M
  D-Glyceraldehyde 3-phosphate => Glycerone phosphate; activated by Mg2+; inhibited by ADP; rate law Mixed inhibition; pH 6.8, 30 °C; concentration(ADP) 0.0001 to 0.01 M, concentration(D-Glyceraldehyde 3-phosphate) 0 to 0.024 M, Ki(ADP) 0.015 ± 0.002 M, Ki(ADP) 0.019 ± 0.0031 M, concentration(Mg2+) 0.0001 to 0.01 M
  D-Glyceraldehyde 3-phosphate => Glycerone phosphate; activated by Mg2+; inhibited by AMP; rate law Mixed inhibition; pH 6.8, 30 °C; concentration(AMP) 0.0001 to 0.01 M, Ki(AMP) 0.022 ± 0.003 M, Ki(AMP) 0.0085 ± 0.0023 M, concentration(D-Glyceraldehyde 3-phosphate) 0 to 0.024 M, concentration(Mg2+) 0.0001 to 0.01 M
Saccharomyces cerevisiae: triose-phosphate isomerase (EC 5.3.1.1), TPI1 (P00942). Source: The isolation and crystallization of yeast and rabbit liver triose phosphate isomerase and a comparative characterization with the rabbit muscle enzyme (PMID 5506172).
  Glycerone phosphate => D-Glyceraldehyde 3-phosphate; rate law Michaelis-Menten; pH 7.5, 25 °C; concentration(Glycerone phosphate) 0 to 0.006 M, Km(Glycerone phosphate) 0.00123 ± 0.00016 M, kcat 816.7 s^-1
  D-Glyceraldehyde 3-phosphate => Glycerone phosphate; inhibited by Phosphoenolpyruvate; rate law Competitive inhibition; pH 7.5, 25 °C; concentration(Phosphoenolpyruvate) 0 to 0.03 M, kcat 1.667e+04 s^-1, Ki(Phosphoenolpyruvate) 0.009 M, Keq 19, Km(D-Glyceraldehyde 3-phosphate) 0.00127 ± 6e-05 M, concentration(D-Glyceraldehyde 3-phosphate) 0 to 0.0016 M
Streptomyces coelicolor: triose-phosphate isomerase (EC 5.3.1.1), tpiA (Q9Z520). Source: Reversibility and two state behaviour in the thermal unfolding of oligomeric TIM barrel proteins (PMID 26206330).
  D-Glyceraldehyde 3-phosphate => Glycerone phosphate; rate law Michaelis-Menten; recombinant; pH 8, 25 °C; concentration(D-Glyceraldehyde 3-phosphate) 0.0001 to 0.003 M, kcat 5668 ± 62 s^-1, kcat/Km(D-Glyceraldehyde 3-phosphate) 1.93e+08 ± 6e+06 M^-1 s^-1, Km(D-Glyceraldehyde 3-phosphate) 0.00074 ± 2e-05 M, concentration(unknown compound) 2.7e-10 M
Sulfolobus solfataricus: triose-phosphate isomerase (EC 5.3.1.1), tpiA (Q97VM8). Source: Intermediate instability at high temperature leads to low pathway efficiency for an in vitro reconstituted system of gluconeogenesis in Sulfolobus solfataricus (PMID 23865479).
  D-Glyceraldehyde 3-phosphate => Glycerone phosphate; inhibited by Phosphoenolpyruvate, Glycerate 3-phosphate; rate law Reversible Michaelis-Menten with competitive inhibitors; recombinant; pH 6.5, 70 °C; Vmax 0.00399 mol s^-1 g^-1, concentration(Glycerone phosphate) 0 to 0.01 M, concentration(D-Glyceraldehyde 3-phosphate) 0 to 0.005 M, Ki(Glycerate 3-phosphate) 0.0004 M, Km(Glycerone phosphate) 0.000812 M, Km(D-Glyceraldehyde 3-phosphate) 0.000245 M, Ki(Phosphoenolpyruvate) 0.000661 M, Vmax 0.004 mol s^-1 g^-1
Trypanosoma: triose-phosphate isomerase (EC 5.3.1.1), P52270, P04789, P04789. Source: Control of the reactivation kinetics of homodimeric triosephosphate isomerase from unfolded monomers (PMID 12641463).
  D-Glyceraldehyde 3-phosphate => Glycerone phosphate; rate law Michaelis-Menten; recombinant; pH 7.4, 25 °C; kcat 5000 ± 110 s^-1, Km(D-Glyceraldehyde 3-phosphate) 0.00031 ± 2e-05 M, concentration(D-Glyceraldehyde 3-phosphate) 0.0001 to 0.005 M
Trypanosoma brucei brucei: triose-phosphate isomerase (EC 5.3.1.1), P04789. Source: Control of the reactivation kinetics of homodimeric triosephosphate isomerase from unfolded monomers (PMID 12641463).
  D-Glyceraldehyde 3-phosphate => Glycerone phosphate; rate law Michaelis-Menten; recombinant; pH 7.4, 25 °C; Km(D-Glyceraldehyde 3-phosphate) 0.00046 ± 1e-05 M, kcat 5167 ± 248.3 s^-1, concentration(D-Glyceraldehyde 3-phosphate) 0.0001 to 0.005 M
Trypanosoma brucei brucei: triose-phosphate isomerase (EC 5.3.1.1), P04789. Source: Wildtype and engineered monomeric triosephosphate isomerase from Trypanosoma brucei: partitioning of reaction intermediates in D2O and activation by phosphite dianion (PMID 21553855).
  D-Glyceraldehyde 3-phosphate => Glycerone phosphate; rate law Michaelis-Menten; recombinant; pH 7.5, 25 °C; kcat 2100 ± 300 s^-1, concentration(D-Glyceraldehyde 3-phosphate) 0.003 M, Km(D-Glyceraldehyde 3-phosphate) 0.00025 M, kcat/Km(D-Glyceraldehyde 3-phosphate) 8.4e+06 M^-1 s^-1, concentration(unknown compound) 5e-11 to 1e-10 M
  D-Glyceraldehyde 3-phosphate => Glycerone phosphate; rate law Michaelis-Menten; recombinant; pH 7.5, 25 °C; kcat 5.7 s^-1, Km(D-Glyceraldehyde 3-phosphate) 0.0052 M, concentration(unknown compound) 5e-11 to 1e-10 M, kcat/Km(D-Glyceraldehyde 3-phosphate) 910 M^-1 s^-1, concentration(D-Glyceraldehyde 3-phosphate) 0.003 M
  Glycerone phosphate => D-Glyceraldehyde 3-phosphate; inhibited by Arsenate; rate law Competitive inhibition; recombinant; pH 7.5, 25 °C; Km(Glycerone phosphate) 0.0007 M, concentration(unknown compound) 8e-10 M, concentration(Arsenate) 0.005 M, concentration(Glycerone phosphate) 0.00015 to 0.005 M, kcat 300 ± 30 s^-1, kcat/Km(Glycerone phosphate) 4.3e+05 M^-1 s^-1
Trypanosoma cruzi: triose-phosphate isomerase (EC 5.3.1.1), P52270. Source: Control of the reactivation kinetics of homodimeric triosephosphate isomerase from unfolded monomers (PMID 12641463).
  D-Glyceraldehyde 3-phosphate => Glycerone phosphate; rate law Michaelis-Menten; recombinant; pH 7.4, 25 °C; kcat 4500 ± 85.5 s^-1, Km(D-Glyceraldehyde 3-phosphate) 0.00045 ± 3e-05 M, concentration(D-Glyceraldehyde 3-phosphate) 0.0001 to 0.005 M
  D-Glyceraldehyde 3-phosphate => Glycerone phosphate; kcat 5167 ± 135 s^-1, concentration(D-Glyceraldehyde 3-phosphate) 0.0001 to 0.005 M, Km(D-Glyceraldehyde 3-phosphate) 0.0004 ± 1e-05 M
Ustilago maydis: triose-phosphate isomerase (EC 5.3.1.1), UMAG_03299 (A0A0D1DYK6). Source: Glycolysis in Ustilago maydis (PMID 18803552).
  Glycerone phosphate => D-Glyceraldehyde 3-phosphate; Vmax 0.00015 ± 5e-05 mol s^-1 g^-1, concentration(Glycerone phosphate) 0.005 M
  Glycerone phosphate => D-Glyceraldehyde 3-phosphate; Vmax 0.0009667 ± 0.0004667 mol s^-1 g^-1, concentration(Glycerone phosphate) 0.005 M, Vmax 0.0003 ± 5e-05 mol s^-1 g^-1
  D-Glyceraldehyde 3-phosphate => Glycerone phosphate; Vmax 0.004917 ± 0.001133 mol s^-1 g^-1, concentration(D-Glyceraldehyde 3-phosphate) 0.004 M
  D-Glyceraldehyde 3-phosphate => Glycerone phosphate; Vmax 0.003867 ± 0.0004833 mol s^-1 g^-1, Vmax 0.0006167 mol s^-1 g^-1, concentration(D-Glyceraldehyde 3-phosphate) 0.004 M, Vmax 0.0001833 mol s^-1 g^-1, Vmax 0.00175 ± 0.0003667 mol s^-1 g^-1

Reaction: D-Glyceraldehyde 3-phosphate <-> Glycerone phosphate (SABIO-RK)